Left side:
- 2,6-dichlorohydroquinone [2,6-dichloro-4-hydroxyphenolate]: CHEBI:141024; formula C6H3Cl2O2, charge -1; SMILES [O-]c1c(Cl)cc(O)cc1Cl
- FADH2 [FADH2(2−)]: CHEBI:58307; formula C27H33N9O15P2, charge -2; SMILES Cc1cc2c(cc1C)N(C[C@H](O)[C@H](O)[C@H](O)COP(=O)([O-])OP(=O)([O-])OC[C@H]1O[C@@H](n3cnc4c(N)ncnc43)[C@H](O)[C@@H]1O)c1[nH]c(=O)[nH]c(=O)c1N2
- O2 [dioxygen]: CHEBI:15379; formula O2, charge 0; SMILES O=O
Right side:
- 2-chloro-6-hydroxy-1,4-benzoquinone [2-chloro-6-hydroxy-1,4-benzoquinone(1−)]: CHEBI:147300; formula C6H2ClO3, charge -1; SMILES O=C1C=C([O-])C(=O)C(Cl)=C1
- FAD [FAD(3−)]: CHEBI:57692; formula C27H30N9O15P2, charge -3; SMILES Cc1cc2nc3c(=O)[n-]c(=O)nc-3n(C[C@H](O)[C@H](O)[C@H](O)COP(=O)([O-])OP(=O)([O-])OC[C@H]3O[C@@H](n4cnc5c(N)ncnc54)[C@H](O)[C@@H]3O)c2cc1C
- chloride: CHEBI:17996; formula Cl, charge -1; SMILES [Cl-]
- H2O [water]: CHEBI:15377; formula H2O, charge 0; SMILES O
- 2 x H(+) [hydron]: CHEBI:15378; formula H, charge 1; SMILES [H+]
Reaction SMILES (left to right): [O-]C1=C(Cl)C=C(O)C=C1Cl.CC1=CC2=C(C=C1C)N(C[C@H](O)[C@H](O)[C@H](O)COP(=O)([O-])OP(=O)([O-])OC[C@H]1O[C@@H](N3C=NC4=C3N=CN=C4N)[C@H](O)[C@@H]1O)C1=C(N2)C(=O)NC(=O)N1.O=O>>O=C1C=C([O-])C(=O)C(Cl)=C1.CC1=CC2=C(C=C1C)N(C[C@H](O)[C@H](O)[C@H](O)COP(=O)([O-])OP(=O)([O-])OC[C@H]1O[C@@H](N3C=NC4=C3N=CN=C4N)[C@H](O)[C@@H]1O)C1=NC(=O)[N-]C(=O)C1=N2.[Cl-].[H]O[H].[H+].[H+]
Status: approved, chemically balanced.

Literature: PMID:12057943

These participants make up RHEA:63416: 2,6-dichlorohydroquinone + FADH2 + O2 = 2-chloro-6-hydroxy-1,4-benzoquinone + FAD + chloride + H2O + 2 H(+)
Cross-references: MetaCyc RXN-20723
